steroid C-25 hydroxylase
Rhea reaction RHEA:65660

Enzyme classification: EC 1.17.99.10, steroid C-25 hydroxylase
Equation: calciol + A + H2O = calcidiol + AH2
Left side:
- calciol: CHEBI:28940; formula C27H44O, charge 0; SMILES C=C1CC[C@H](O)C/C1=C/C=C1\CCC[C@]2(C)[C@@H]([C@H](C)CCCC(C)C)CC[C@@H]12
- A [hydrogen acceptor]: CHEBI:13193; formula R, charge 0; SMILES *
- H2O [water]: CHEBI:15377; formula H2O, charge 0; SMILES O
Right side:
- calcidiol: CHEBI:17933; formula C27H44O2, charge 0; SMILES C=C1CC[C@H](O)C/C1=C/C=C1\CCC[C@]2(C)[C@@H]([C@H](C)CCCC(C)(C)O)CC[C@@H]12
- AH2 [hydrogen donor]: CHEBI:17499; formula H2R, charge 0; SMILES [H]*[H]
Reaction SMILES (left to right): [H][C@@]12CC[C@]([H])([C@H](C)CCCC(C)C)[C@@]1(C)CCC/C2=C\C=C1\C[C@@H](O)CCC1=C.*.[H]O[H]>>[H][C@@]12CC[C@]([H])([C@H](C)CCCC(C)(C)O)[C@@]1(C)CCC/C2=C\C=C1\C[C@@H](O)CCC1=C.[H]*[H]
Status: approved, chemically balanced.
Cross-references: MetaCyc RXN-21493

Literature: PMID:22942275, PMID:28482186, PMID:29921665, PMID:27726023
